# The DUF3374 Electron Transport-associated Porin (ETPorin) Family (TC 1.B.78)

Transporter Classification Database family. Class 1: Channels/Pores; subclass 1.B: β-Barrel Porins. Superfamily: Outer Membrane Pore-forming Protein I (OMPP-I) Superfamily.

The DUF3374 family includes large proteins (600 - 800 aas) with 20 - 24 putative β-TMSs. Some are annotated as decaheme-associated outer membrane proteins, and they bring up members of TC family 5.A.5 in TC Blast searches. See this family for description of these porins as well as the associated cytochromes that mediate electron flow from the cell surface to the cytoplasmic membrane (Beckwith et al. 2015).

Members of this protein family are integral proteins of the bacterial outer membrane, associated with multiheme c-type cytochromes involved in electron transfer. The MtrB protein of Shewanella oneidensis MR-1 (SO1776) forms a complex with 1:1:1 stochiometry with the small, periplasmic decaheme cytochrome MtrA and the large, surface-exposed decaheme cytochrome MtrC.

Homologs of the outer membrane beta-barrel protein MtrB of metal-reducing γ-proteobacteria contain a unique N-terminal CXXC motif that is missing from MtrB homologs of nonmetal-reducing bacteria. The N-terminal CXXC motif is required for dissimilatory metal reduction (Wee et al. 2014). Anaerobic growth experiments demonstrated that the first, but not the second conserved cysteine is required for metal reduction.